palustric acid biosynthesis

Organisms with evidence: Picea abies, Pinus taeda, Abies grandis
Source: PlantCyc 17.0

Identifier: PWY-5414
Pathway class: Resin Acid Biosynthesis
Part of: superpathway of diterpene resin acids biosynthesis
Expected taxonomic range: Pinidae
References: PMID 11337413, 15911762, 16497345, 8053674, 17082986, 11269960, 11105567, 16848519, 10748716, 11112547, 8135873, 9428161, 7887603

Summary:
General Information: Oleoresin (also simply termed 'resin' or 'pitch') is a viscous secretion common in coniferous trees, which is involved in the chemical and physical defense of conifers against predators (such as bettles and fungal pathogens). The accumulated resin is released upon tissue injury and/or produced at the site of infestation (for review, see [PMID 11337413]). The predator is killed, encased in resin and expelled from the bore point of entry (a process called 'pitching out'). This process has the dual function of killing and expelling the predator, but also to form a physical barrier around the wound through evaporation of the oleoresin turpentine which allows the resin acids to seal the wound. Oleoresin is composed in roughly equal parts of volatile turpentine (a mixture of monoterpenes and sesquiterpenes) and rosin (also known as diterpene resin acids). The exact composition of turpentine and rosin varies from one conifer species to the next, as well as depending on the resin-producing tissue analyzed [PMID 11337413]. The main constituents of these fractions have been regrouped in the following pathways: superpathway of oleoresin turpentine biosynthesis and superpathway of diterpene resin acids biosynthesis. Concerning this pathway: Diterpene resin acids (DRAs) are major constituents of conifer oleoresin. They play important roles in conifer defense against insects (e.g. bark boring beetle) and microbial pathogens. DRAs are usually classified into two main categories: abietanes and pimaranes. Abietane-type diterpenes have been known to possess a variety of biological activities, such as antibacterial, cardiovascular [PMID 11105567], antioxidant [PMID 16848519] and aldose reductase and α-glucosidase inhibitory activities [PMID 10748716]. DRAs of the abietane family, characterized by the perhydrophenanthrene-type tricyclic ring structure of normal absolute configuration (C10 β-methyl) with an isopropyl group at C13 of the C ring, are the principal constituents of the rosin fraction of grand fir (Abies grandis) oleoresin [PMID 11112547]. Pimarene-type diterpenes have been involved in a variety of biological processes: inhibition of platelet formation [PMID 8135873], antimicrobial activity [PMID 9428161], or anti-inflammatory agents [PMID 9428161] (for review, see [PMID 8135873]). Palustric acid, an abietane-type DRA, is one of the principal resin acids [PMID 17082986, 11269960]. Palustric acid has one of the highest index of cytotoxicity among all the resin acids [PMID 7887603]. This compound, along abieta-7,13-diene-18-oate has also been shown to be very effective as an inducer of germination of ectomycorrhizal fungi spores. The formation of this acid involves the formation of the abietane skeleton via cyclization of the diterpenoid precursor geranylgeranyl pyrophosphate. This cyclization occurs via the formation of the intermediate (+)-copalyl pyrophosphate and is followed by the stepwise oxidation of the C18 methyl group of the derived olefin palustradiene. Several levopimaradiene/abietadiene synthases have been identified, which, in addition to abieta-7,13-diene and levopimaradiene, can produce a variety of other olefins including palustradiene [PMID 8798524, 15310829, 16497345]. The mechanism of oxidation of palustradiene to palustric acid is thought to resembles that of the oxidation of ent-kaurene to ent-kaur-16-en-19-oate and that ent-kaur-16-en-19-oate to gibberellin A12 (see gibberellin A₁₂ biosynthesis) in which a single multifunctional enzyme (ent-kaurene oxidase) catalyze the consecutive oxidation steps. An enzyme catalyzing those steps remains to be identified.

Reaction steps:
1. geranylgeranyl pyrophosphate => (+)-copalyl pyrophosphate (EC 5.5.1.12; RXN-4861)
   enzyme: (+)-copalyl diphosphate synthase [Picea abies], encoded by TPS-Iso; evidence: PMID 15310829. Note: A cDNA encoding a diterpene synthase was isolated from seedlings of Picea abies L. Karst. The gene was heterologously expressed into E. coli where it was shown to encode for a protein able to catalyze the conversion of geranylgeranyl pyrophosphate (GGPP)) into (+)-isopimara-7,15-diene [PMID 15310829].
   enzyme: (+)-copalyl diphosphate synthase [Abies grandis], encoded by gg-agi; evidence: PMID 8798524, 8053674. Note: An enzyme with abietadiene synthase activity was isolated from Grand Fir pine stems (Abies grandis). A cDNA clone was isolated from the stem tissue of Grand fir saplings using internal digestion fragments of the enzyme. The cDNA cloned and expressed into E. coli where was to encode a single, bifunctional enzyme that carries out the protonation-initiated cyclization (followed by a methyl migration) of geranylgeranyl pyrophosphate to (+)-copalyl pyrophosphate and the ionizatrion-initiated cyclization of (+)-copalyl pyrophosphate to abieta-7,13-diene.
   enzyme: copalyl diphosphate synthase [Salvia fruticosa], encoded by CDS; evidence: PMID 20333525, 26020634. Note: The CDS gene was identified by searching an EST database prepared from a cDNA library constructed from Salvia fruticosa leaf trichome total RNA for potential diterpene synthases. The gene showed homology to the family of copalyl diphosphate synthases. The highly conserved aspartate-rich DxDD motif, which is required for the protonation-dependent cyclization of GGDP, is present in the gene. The predicted mature version of the gene, lacking a putative chloroplast targeting peptide, was cloned with a His tag and expressed in Escherichia coli. The recombinant protein was affinity purified and incubated with GGDP, and GC-MS analysis identified the dephosphorylated product as as copalol, indicating CDS encodes a EC 5.5.1.12, copalyl diphosphate synthase.
   enzyme: ent-copalyl diphosphate synthase [Selaginella moellendorffii], encoded by CPSKSL1; evidence: PMID 21751328. Note: CPSKSL1 encodes a bifunctional enzyme that catalyzes the bicyclization of GGPP to (-)-ent-copalyl diphosphate as well as the downstream formation of a labdane-type diterpene (13E)-labda-7,13-dien-15-ol. Although the biological function of this enzyme has not yet been studied and the presence of (13E)-labda-7,13-dien-15-ol has not been confirmed in Selaginella, this compound has been found in other plant species including Nicotiana setchellii and Cistus incanus.
   enzyme: (+)-copalyl diphosphate synthase [Pinus taeda], encoded by TPS-LAS; evidence: PMID 15911762, 16497345. Note: A (-)-methyl jasmonate-inducible cDNA was isolated from loblolly pine sapling stems. The gene was heterologously expressed into E. coli where it was shown to encode for a protein able to catalyze the conversion of geranylgeranyl pyrophosphate (GGPP)) into abieta-7,13-diene. In addition to abietadiene, this enzyme converts GGPP into three more diterpenes: levopimaradiene, neoabietadiene and palustradiene. The former is in fact the prevalent product (45.5%), followed by abietadiene (27.6%), neoabietadiene (22.4%) and palustradiene (4.5%).
   enzyme: ent-copalyl diphosphate synthase [Selaginella moellendorffii], encoded by MDS; evidence: PMID 22027823. Note: MDS encodes a bifunctional enzyme that first catalyzes the isomerization of GGPP to (-)-ent-copalyl diphosphate followed by the production of the diterpene miltiradiene.
   enzyme: (+)-copalyl diphosphate synthase [Picea abies], encoded by TPS-LAS; evidence: PMID 15310829. Note: A cDNA encoding a diterpene synthase was isolated from seedlings of Picea abies L. Karst. The gene was heterologously expressed into E. coli where it was shown to encode for a protein able to catalyze the conversion of geranylgeranyl pyrophosphate (GGPP)) into abieta-7,13-diene [PMID 15310829]. In addition to abietadiene, this enzyme converts GGPP into three more diterpenes: levopimaradiene, neoabietadiene and palustradiene. The former is in fact the slightly prevalent product (36.5%), followed by abietadiene (32.1%), neoabietadiene (23.2%) and palustradiene (8.1%). Removal of the transit peptide does not improve expression in E. coli. In fact, the full-length clone has the highest diterpene synthase activity.
2. (+)-copalyl pyrophosphate => palustradiene + pyrophosphate (EC 4.2.3; RXN-8513)
   enzyme: palustradiene synthase [Pinus taeda], encoded by TPS-LAS; evidence: PMID 15911762, 16497345. Note: A (-)-methyl jasmonate-inducible cDNA was isolated from loblolly pine sapling stems. The gene was heterologously expressed into E. coli where it was shown to encode for a protein able to catalyze the conversion of geranylgeranyl pyrophosphate (GGPP)) into abieta-7,13-diene. In addition to abietadiene, this enzyme converts GGPP into three more diterpenes: levopimaradiene, neoabietadiene and palustradiene. The former is in fact the prevalent product (45.5%), followed by abietadiene (27.6%), neoabietadiene (22.4%) and palustradiene (4.5%).
   enzyme: palustradiene synthase [Picea abies], encoded by TPS-LAS; evidence: PMID 15310829. Note: A cDNA encoding a diterpene synthase was isolated from seedlings of Picea abies L. Karst. The gene was heterologously expressed into E. coli where it was shown to encode for a protein able to catalyze the conversion of geranylgeranyl pyrophosphate (GGPP)) into abieta-7,13-diene [PMID 15310829]. In addition to abietadiene, this enzyme converts GGPP into three more diterpenes: levopimaradiene, neoabietadiene and palustradiene. The former is in fact the slightly prevalent product (36.5%), followed by abietadiene (32.1%), neoabietadiene (23.2%) and palustradiene (8.1%). Removal of the transit peptide does not improve expression in E. coli. In fact, the full-length clone has the highest diterpene synthase activity.
3. H+ + palustradiene + NADPH + dioxygen => palustradienol + NADP+ + H2O (EC 1.14.13; RXN-8523)
   no enzyme is linked to this step in the database
4. H+ + palustradienol + NADPH + dioxygen => palustradiene-diol + NADP+ + H2O (EC 1.14.13; RXN-8524)
   no enzyme is linked to this step in the database
5. palustradiene-diol => palustradienal + H2O (RXN-8525; spontaneous)
6. palustradienal + NADPH + dioxygen => palustric acid + NADP+ + H2O (EC 1.14.13; RXN-8526)
   no enzyme is linked to this step in the database

Genes (6): TPS-Iso, gg-agi, CDS, CPSKSL1, TPS-LAS, MDS
